# factor in the germline alpha
KEGG ortholog K09066
Symbol: FIGLA

## Genes in model organisms
  Homo sapiens (human): FIGLA
  Mus musculus (house mouse): Figla
